Variant: NOD2 mutation
KEGG variant 64127v1, Homo sapiens
Type: Loss of function
Gene: NOD2  nucleotide binding oligomerization domain containing 2

## Variations
  mutations; OmimVar: 605956

## Networks
  NLR signaling (nt06521)

## Diseases
  Inflammatory bowel disease (IBD) (H01227)

## References
  Philpott DJ and Girardin SE. Crohn's disease-associated Nod2 mutants reduce IL10 transcription. Nat Immunol 10:455-7 (2009) PMID:19381138
  Masumoto J et al. Molecular biology of autoinflammatory diseases. Inflamm Regen 41:33 (2021) PMID:34635190
